Relations of Homo sapiens 3-phosphonato-D-glycerate(3-) in Recon X, through Pathway Commons
The pairs below are inferred automatically from reactions and complexes. Any citations are for those, not for the pair itself.

3-phosphonato-D-glycerate(3-) is produced from 2,3-bisphosphonato-D-glycerate(5-) [PMID 15949708, 17052986]; 2-phosphonato-D-glycerate(3-) [PMID 254224, 4827367, 8447317, 15710582, 28245076, 28245077]; 3-phosphonato-D-glyceroyl phosphate(4-) [PMID 1278465, 3039264, 3453121, 5009693, 6771269, 7391027 and 3 more]; D-glycerate [PMID 216417, 2537226, 6252205, 16753811, 20949620].
3-phosphonato-D-glycerate(3-) is used to produce 2-phosphonato-D-glycerate(3-) [PMID 254224, 2846554, 4827367, 8447317, 15710582, 28245076 and 1 more]; 3-phosphonato-D-glyceroyl phosphate(4-) [PMID 1278465, 5009693, 6771269, 7391027]; 3-phosphonatooxypyruvate(3-) [PMID 10713460].